Glycine biosynthesis in Neisseria gonorrhoeae (strain NCCP11945)

Class: Amino-acid biosynthesis

Sub-pathway: glycine from L-serine
Step 1 of 1: Serine hydroxymethyltransferase, gene glyA (NGK_0939), UniProt B4RLC9, EC 2.1.2.1
  (6R)-5,10-methylene-5,6,7,8-tetrahydrofolate + glycine + H2O = (6S)-5,6,7,8-tetrahydrofolate + L-serine [RHEA:15481]
  Cofactors: pyridoxal 5'-phosphate
  Location: Cytoplasm
  Function: Catalyzes the reversible interconversion of serine and glycine with tetrahydrofolate (THF) serving as the one-carbon carrier. This reaction serves as the major source of one-carbon groups required for the biosynthesis of purines, thymidylate, methionine, and other important biomolecules. Also exhibits THF-independent aldolase activity toward beta-hydroxyamino acids, producing glycine and aldehydes, via a retro-aldol mechanism.
  Evidence for the pathway: by sequence model
